Pathway figure: Mito-xenophagic degradation of bacterial structures in chlamydia-infected DCs
Paper: Mito-xenophagic killing of bacteria is coordinated by a metabolic switch in dendritic cells. Nadine Radomski, et al. Sci Rep. 2017;7:3923. PMC5478671, F9

Caption: Model of mito-xenophagic degradation of bacterial structures in chlamydia-infected DCs. Infected DCs destroy inclusions resulting in the cytosolic release of bacteria. HDAC6-mediated deacetylation of stable MTs promotes inclusion disruption and a structural collapse of the associated vimentin. This is accompanied by a TNF-α mediated induction/activation of cPLA2, which catalyses the synthesis of AA. AA triggers disintegration of the fragile inclusions by affecting the proper function of inclusion-associated mitochondria. Since mitochondrial energy supply is essential for normal development and integrity of inclusions, a metabolic switch in infected DCs from OXPHOS to aerobic glycolysis causes irreversible damage to the bacteria. Chlamydial remnants are associated with collapsed vimentin, HDAC6, Parkin, small heat shock proteins (e.g. HSP25/27) as well as Pink-1-positive mito-aggresomes. Ubiquitinated aggresomal structures recruit p62, which binds to phagophore-conjugated LC3. Finally, xenophagosomes fuse with endo/lysosomal vacuoles. In parallel to the destruction of chlamydia, bacterial antigens are generated by the amphisomal pathway and are loaded onto MHC I derived from endosomal recycling. MHC I molecules successfully loaded with antigen are presented on the cell surface to CD8+ T cells.
